Kinetic measurements of one enzymatic reaction
Homo sapiens: glucose-1,6-bisphosphate synthase (EC 2.7.1.106), PGM2L1 (Q6PCE3). Source: Molecular identification of mammalian phosphopentomutase and glucose-1,6-bisphosphate synthase, two members of the alpha-D-phosphohexomutase family (PMID 17804405).
  forward direction; recombinant; pH 7.4, 30 °C; Vmax 2.3e-05 ± 1.833e-06 mol s^-1 g^-1, Km(Mannose 1-phosphate) 7.9e-07 ± 4e-08 M, kcat/Km(Mannose 1-phosphate) 2.1e+06 ± 1e+05 M^-1 s^-1, concentration(unknown compound) 0.0008 to 0.0028 mg/ml
Homo sapiens: glucose-1,6-bisphosphate synthase (EC 2.7.1.106), PGM2 (Q96G03). Source: Molecular identification of mammalian phosphopentomutase and glucose-1,6-bisphosphate synthase, two members of the alpha-D-phosphohexomutase family (PMID 17804405).
  forward direction
  values for wildtype N-terminal His-tagged, pH 7.4, 30.0 °C: Km(Mannose 1-phosphate) 7.9e-07 M, kcat/Km(Mannose 1-phosphate) 2.1e+06 M^-1 s^-1

Reaction: Glycerate 1,3-bisphosphate + Mannose 1-phosphate <-> Glycerate 3-phosphate + Mannose 1,6-bisphosphate (SABIO-RK)